OptFlux repository model iIN800: Asparagine metabolism
Organism: Saccharomyces cerevisiae S288C
4 reactions and 4 genes.

reaction | equation | compartment | EC | gene rule | PMID
L-asparaginase 1 | L-asparagine_C4H8N2O3 => L-aspartate_C4H7NO4 + NH3_H3N | cytosol | 3.5.1.1 | ASP1 [YDR321W] | -
L-asparaginase 2 | L-asparagine_C4H8N2O3 => L-aspartate_C4H7NO4 + NH3_H3N | cytosol | 3.5.1.1 | ASP3-1 [YLR155C] | -
L-asparaginase 2 | L-asparagine_C4H8N2O3 => L-aspartate_C4H7NO4 + NH3_H3N | cytosol | 3.5.1.1 | ASP3-4 [YLR160C] | -
L-asparaginase 2 | L-asparagine_C4H8N2O3 => L-aspartate_C4H7NO4 + NH3_H3N | cytosol | 3.5.1.1 | ASP3-3 [YLR158C] | -

Genes: ASP1, ASP3-1, ASP3-4, ASP3-3